Reaction: succinyl-CoA + 3-Oxo acid = 3-Oxoacyl-CoA + succinate
Not balanced or not checked.
Compounds:
- succinyl-CoA (MNXM1104774; chebi:57292), C25H35N7O19P3S, charge -5, SMILES CC(C)(COP(=O)([O-])OP(=O)([O-])OC[C@H]1O[C@@H](N2C=NC3=C2N=CN=C3N)[C@H](O)[C@@H]1OP(=O)([O-])[O-])[C@@H](O)C(=O)NCCC(=O)NCCSC(=O)CCC(=O)[O-]
- 3-Oxo acid (MNXM729545; seedM:cpd11926), C3H2O3*, charge -1, SMILES [*]C(=O)CC(=O)[O-]
- 3-Oxoacyl-CoA (MNXM1105946; seedM:cpd11637), C24H33N7O18P3S*, charge -4, SMILES [*]C(=O)CC(=O)SCCNC(=O)CCNC(=O)[C@H](O)C(C)(C)COP(=O)([O-])OP(=O)([O-])OC[C@H]1O[C@@H](N2C=NC3=C(N)N=CN=C32)[C@H](O)[C@@H]1OP(=O)([O-])[O-]
- succinate (MNXM25; chebi:30031), C4H4O4, charge -2, SMILES O=C([O-])CCC(=O)[O-]

The same reaction in each source database:
- ModelSEED: Succinyl-CoA + 3-Oxo acid = Succinate + 3-Oxoacyl-CoA

Names: Succinyl-CoA:3-oxo-acid CoA-transferase; R01780; 3-oxoacid CoA-transferase
EC numbers: 2.8.3.5 (3-oxoacid CoA-transferase)
Source identifiers: ModelSEED rxn06039
MetaNetX MNXR147416
